Caption: The mechanism of in vitro reduction of N2O by N2OR at its CuZ* center, showing the intermediates and the proton coupled electron transfer events from CuA center. The catalytically competent cycle is shown using solid arrows while the dashes indicate the slow alternative pathway in the absence of reductants. The conserved amino acid residues are labeled according to M. hydrocarbonoclasticus N2OR mature primary sequence. The scheme was adapted from reference [].
Paper: Coordination chemistry of the CuZ site in nitrous oxide reductase and its synthetic mimics. Suresh C. Rathnayaka, et al. Coord Chem Rev. ;429:213718. PMC7939133, S2
Pathway figure: Coordination chemistry of the CuZ site in nitrous oxide reductase and its synthetic mimics
